AT2G31540, GDSL esterase/lipase (Arabidopsis thaliana)

Lipid-related gene in the LIPID MAPS Proteome Database (LMP010289). Gene ID 817712. UniProt Q9SIQ3.

Synonyms: T9H9.6; T9H9_6
Alternate names: GDSL esterase/lipase
EC Number: 3.1.1.-
Similarity: Belongs to the 'GDSL' lipolytic enzyme family. {ECO:0000305}.
Subcellular Location: Secreted {ECO:0000305}.
BioCyc pathways: triacylglycerol degradation
GO function: hydrolase activity, acting on ester bonds (IEA)
GO process: lipid catabolic process (IEA)
GO component: extracellular region (IEA)
Domains: Lipase, GDSL